Relations between molecules in a Homo sapiens pathway from PathBank.
These relations were computed from reaction records, so a cited paper may support only one of the underlying steps.

- Aldoifosfamide is consumed under control of ALDH1A1.
- acrolein is consumed under control of ALDH1A1 [PMID 22339434]; ALDH3A1.
- ifosfamide is consumed under control of CYP2A6 [PMID 12136253]; CYP2B6 [PMID 15875221]; CYP2C8, CYP2C9; CYP3A4 [PMID 12136253, 15821045, 15875221]; CYP3A5 [PMID 15821045, 15875221].
- Aldoifosfamide is used to produce Alcoifosfamide, Carboxyifosfamide, Isophosphamide mustard, acrolein.
- Isophosphamide mustard is used to produce chloride.
- acrolein is used to produce acrylic acid.
- ifosfamide is used to produce 2-Dechloroethylifosfamide, 3-Dechloroethylifosfamide, 4-Hydroxyifosfamide, chloroacetaldehyde, hydrogen peroxide.
- 4-Hydroxyifosfamide is used to produce 4-Ketoifosfamide, Aldoifosfamide.
- ALDH1A1 controls production of Carboxyifosfamide, acrylic acid.
- ALDH3A1 controls production of acrylic acid.
- Each of CYP2A6, CYP2C8, CYP2C9 controls production of 4-Hydroxyifosfamide.
- Each of CYP2B6, CYP3A5 controls production of 2-Dechloroethylifosfamide, 3-Dechloroethylifosfamide, 4-Hydroxyifosfamide, chloroacetaldehyde, hydrogen peroxide.
- CYP3A4 controls production of 2-Dechloroethylifosfamide, 3-Dechloroethylifosfamide, 4-Hydroxyifosfamide, chloroacetaldehyde; hydrogen peroxide [PMID 25061110].

Genes (8): ALDH1A1, ALDH3A1, CYP2A6, CYP2B6, CYP2C8, CYP2C9, CYP3A4, CYP3A5
Small molecules (14): 2-Dechloroethylifosfamide; 3-Dechloroethylifosfamide; 4-Hydroxyifosfamide; 4-Ketoifosfamide; Alcoifosfamide; Aldoifosfamide; Carboxyifosfamide; Isophosphamide mustard; acrolein; acrylic acid; chloride; chloroacetaldehyde; hydrogen peroxide; ifosfamide

Pathway: Ifosfamide Action Pathway